bazedoxifene
Type: synthetic organic, approved drug

Targets:
Estrogen receptor-α [ESR1] (antagonist, family selective; pIC50 7.6; human; PMID 11356100)
Estrogen receptor-β [ESR2] (antagonist, family selective; pIC50 7.1; human; PMID 11356100)